Pathway figure: Discriminant metabolic pathway
Paper: Strategy for Screening of Antioxidant Compounds from Two Ulmaceae Species Based on Liquid Chromatography-Mass Spectrometry. Joong Yeun Won, et al. Molecules. 2018 Jul;23(7):1830. PMC6100396, Figure 3
Text mining of the figure suggests these Homo sapiens genes: ESR1, NISCH

Caption: Discriminant metabolic pathway. The unfilled and filled columns represent the relative abundance of discriminant metabolites between A. aspera and Z. serrata. The scheme of the pathway is derived from the KEGG database (KEGG, http://www.genome.jp/kegg). The Y-axis of the graph indicates peak areas at logarithmic scale. The data are presented as the mean ± standard deviation. Differences were considered significant at p-value < 0.05. The metabolite numbers in parentheses are those presented in . * The discriminant metabolites in A. aspera are indicated with red font ** and those in Z. serrata are indicated with blue font.
